Malonyl-CoA biosynthesis in Zymomonas mobilis subsp. mobilis (strain ATCC 31821 / ZM4 / CP4)

Class: Lipid metabolism

Sub-pathway: malonyl-CoA from acetyl-CoA
Step 1 of 1: Acetyl-coenzyme A carboxylase carboxyl transferase subunit alpha, gene accA (ZMO0599), UniProt Q5NPY2, EC 2.1.3.15
  N(6)-carboxybiotinyl-L-lysyl-[protein] + acetyl-CoA = N(6)-biotinyl-L-lysyl-[protein] + malonyl-CoA [RHEA:54728]
  Location: Cytoplasm
  Evidence for the pathway: by sequence model
